MNXR136230: isotetradecanoyl-phosphatidylserine decarboxylase

Reaction: Diisotetradecanoylphosphatidylserine = CO2 + Diisotetradecanoylphosphatidylethanolamine
Not balanced or not checked.
Compounds:
- Diisotetradecanoylphosphatidylserine (MNXM11399; seedM:cpd15691)
- CO2 (MNXM13; chebi:16526), CO2, charge 0, SMILES O=C=O
- Diisotetradecanoylphosphatidylethanolamine (MNXM7308; seedM:cpd15697)
EC numbers: 4.1.1.65 (phosphatidylserine decarboxylase)

The same reaction in each source database:
- ModelSEED rxn10234 (isotetradecanoyl-phosphatidylserine decarboxylase): 2 H+ + Diisotetradecanoylphosphatidylserine = CO2 + Diisotetradecanoylphosphatidylethanolamine
